Regulator: morphine
Type: chemical
Organism: Homo sapiens
Identifier: CHEBI:17303

Targets:
1. morphine (chemical) up-regulates the activity of OPRD1 by chemical activation. PMID 9686407
2. morphine (chemical) up-regulates the activity of OPRK1 by chemical activation. PMID 9686407
3. morphine (chemical) up-regulates the activity of OPRM1 by chemical activation. PMID 9686407